dolichol-linked oligosaccharide biosynthesis (Dmel)
GO-CAM causal activity model. Organism: Drosophila melanogaster.

Activities in causal order:
1. UDP-N-acetylglucosamine-dolichyl-phosphate N-acetylglucosaminephosphotransferase activity, enabled by Alg7 [sequence similarity: GO_REF:0000024]
   dolichyl phosphate(2-) + UDP-N-acetyl-alpha-D-glucosamine(2-) => N-acetyl-D-glucosaminyldiphosphodolichol(2-) [GO_REF:0000024]
   occurs in: endoplasmic reticulum membrane [GO_REF:0000024]
   part of: dolichol-linked oligosaccharide biosynthetic process [GO_REF:0000024]
2. dolichyl-phosphate beta-glucosyltransferase activity, enabled by wol [mutant phenotype: PMID 18403407]
   UDP-alpha-D-glucose(2-) => dolichyl beta-D-glucosyl phosphate(1-) [FB:FBrf0204706, PMID 18403407]
   occurs in: endoplasmic reticulum membrane [PMID 21199819]
   part of: dolichol-linked oligosaccharide biosynthetic process [PMID 21199819]
3. protein-membrane adaptor activity, enabled by Alg14 [sequence similarity: GO_REF:0000024]
   occurs in: endoplasmic reticulum membrane [GO_REF:0000024]
   part of: dolichol-linked oligosaccharide biosynthetic process [GO_REF:0000024]
   directly positively regulates (+) step 4 (Alg13 N-acetylglucosaminyldiphosphodolichol N-acetylglucosaminyltransferase activity)
4. N-acetylglucosaminyldiphosphodolichol N-acetylglucosaminyltransferase activity, enabled by Alg13 [sequence similarity: GO_REF:0000024]
   N-acetyl-D-glucosaminyldiphosphodolichol(2-) => N,N'-diacetylchitobiosyldiphosphonatodolichol(2-) [GO_REF:0000024]
   occurs in: cytoplasmic side of endoplasmic reticulum membrane [GO_REF:0000024]
   part of: dolichol-linked oligosaccharide biosynthetic process [GO_REF:0000024]
5. chitobiosyldiphosphodolichol beta-mannosyltransferase activity, enabled by Alg1 [sequence similarity: GO_REF:0000024]
   N,N'-diacetylchitobiosyldiphosphonatodolichol(2-) + GDP-alpha-D-mannose(2-) => beta-D-mannosyldiacetylchitobiosyldiphosphodolichol(2-) [FB:FBrf0255270, GO_REF:0000024]
   occurs in: cytoplasmic side of endoplasmic reticulum membrane [GO_REF:0000024]
   part of: dolichol-linked oligosaccharide biosynthetic process [GO_REF:0000024]
6. GDP-Man:Man(1)GlcNAc(2)-PP-Dol alpha-1,3-mannosyltransferase activity, enabled by Alg2 [sequence similarity: GO_REF:0000024]
   beta-D-mannosyldiacetylchitobiosyldiphosphodolichol(2-) + GDP-alpha-D-mannose(2-) => alpha-D-Man-(1->3)-beta-D-Man-(1->4)-beta-D-GlcNAc-(1->4)-alpha-D-GlcNAc(PP-Dol)(2-)
   occurs in: cytoplasmic side of endoplasmic reticulum membrane [GO_REF:0000024]
   part of: dolichol-linked oligosaccharide biosynthetic process [GO_REF:0000024]
7. GDP-Man:Man(2)GlcNAc(2)-PP-Dol alpha-1,6-mannosyltransferase activity, enabled by Alg2 [sequence similarity: GO_REF:0000024]
   alpha-D-Man-(1->3)-beta-D-Man-(1->4)-beta-D-GlcNAc-(1->4)-alpha-D-GlcNAc(PP-Dol)(2-) + GDP-alpha-D-mannose(2-) => alpha-D-Man-(1->3)-[alpha-D-Man-(1->6)]-beta-D-Man-(1->4)-beta-D-GlcNAc-(1->4)-alpha-D-GlcNAc(PP-Dol)(2-)
   occurs in: cytoplasmic side of endoplasmic reticulum membrane [GO_REF:0000024]
   part of: dolichol-linked oligosaccharide biosynthetic process [GO_REF:0000024]
8. GDP-Man:Man(3)GlcNAc(2)-PP-Dol alpha-1,2-mannosyltransferase activity, enabled by Alg11 [sequence similarity: GO_REF:0000024]
   alpha-D-Man-(1->3)-[alpha-D-Man-(1->6)]-beta-D-Man-(1->4)-beta-D-GlcNAc-(1->4)-alpha-D-GlcNAc(PP-Dol)(2-) + GDP-alpha-D-mannose(2-) => alpha-D-Man-(1->2)-alpha-D-Man-(1->2)-alpha-D-Man-(1->3)-[alpha-D-Man-(1->6)]-beta-D-Man-(1->4)-beta-D-GlcNAc-(1->4)-alpha-D-GlcNAc(PP-Dol)(2-)
   occurs in: endoplasmic reticulum membrane [GO_REF:0000024]
   part of: dolichol-linked oligosaccharide biosynthetic process [GO_REF:0000024]
9. dol-P-Man:Man(5)GlcNAc(2)-PP-Dol alpha-1,3-mannosyltransferase activity, enabled by Alg3 [sequence similarity: GO_REF:0000024]
   alpha-D-Man-(1->2)-alpha-D-Man-(1->2)-alpha-D-Man-(1->3)-[alpha-D-Man-(1->6)]-beta-D-Man-(1->4)-beta-D-GlcNAc-(1->4)-alpha-D-GlcNAc(PP-Dol)(2-) + dolichyl beta-D-mannosyl phosphate(1-) => alpha-D-Man-(1->2)-alpha-D-Man-(1->2)-alpha-D-Man-(1->3)-[alpha-D-Man-(1->3)-alpha-D-Man-(1->6)]-beta-D-Man-(1->4)-beta-D-GlcNAc-(1->4)-alpha-D-GlcNAc(PP-Dol)(2-)
   occurs in: endoplasmic reticulum membrane [GO_REF:0000024]
   part of: dolichol-linked oligosaccharide biosynthetic process [GO_REF:0000024]
10. dol-P-Man:Man(6)GlcNAc(2)-PP-Dol alpha-1,2-mannosyltransferase activity, enabled by Alg9 [sequence similarity: GO_REF:0000024]
   alpha-D-Man-(1->2)-alpha-D-Man-(1->2)-alpha-D-Man-(1->3)-[alpha-D-Man-(1->3)-alpha-D-Man-(1->6)]-beta-D-Man-(1->4)-beta-D-GlcNAc-(1->4)-alpha-D-GlcNAc(PP-Dol)(2-) + dolichyl beta-D-mannosyl phosphate(1-) => alpha-D-Man-(1->2)-alpha-D-Man-(1->2)-alpha-D-Man-(1->3)-[alpha-D-Man-(1->2)-alpha-D-Man-(1->3)-alpha-D-Man-(1->6)]-beta-D-Man-(1->4)-beta-D-GlcNAc-(1->4)-alpha-D-GlcNAc(PP-Dol)(2-) [FB:FBrf0255270, GO_REF:0000024]
   occurs in: endoplasmic reticulum membrane [GO_REF:0000111]
   part of: dolichol-linked oligosaccharide biosynthetic process [GO_REF:0000024]
11. dol-P-Man:Man(7)GlcNAc(2)-PP-Dol alpha-1,6-mannosyltransferase activity, enabled by Alg12 [sequence similarity: GO_REF:0000024]
   alpha-D-Man-(1->2)-alpha-D-Man-(1->2)-alpha-D-Man-(1->3)-[alpha-D-Man-(1->2)-alpha-D-Man-(1->3)-alpha-D-Man-(1->6)]-beta-D-Man-(1->4)-beta-D-GlcNAc-(1->4)-alpha-D-GlcNAc(PP-Dol)(2-) + dolichyl beta-D-mannosyl phosphate(1-) => alpha-D-Man-(1->2)-alpha-D-Man-(1->2)-alpha-D-Man-(1->3)-[alpha-D-Man-(1->2)-alpha-D-Man-(1->3)-[alpha-D-Man-(1->6)]-alpha-D-Man-(1->6)]-beta-D-Man-(1->4)-beta-D-GlcNAc-(1->4)-alpha-D-GlcNAc(PP-Dol)(2-) [FB:FBrf0255270, GO_REF:0000024]
   occurs in: endoplasmic reticulum membrane [GO_REF:0000111]
   part of: dolichol-linked oligosaccharide biosynthetic process [GO_REF:0000024]
12. dol-P-Man:Man(8)GlcNAc(2)-PP-Dol alpha-1,2-mannosyltransferase activity, enabled by Alg9 [sequence similarity: GO_REF:0000024]
   alpha-D-Man-(1->2)-alpha-D-Man-(1->2)-alpha-D-Man-(1->3)-[alpha-D-Man-(1->2)-alpha-D-Man-(1->3)-[alpha-D-Man-(1->6)]-alpha-D-Man-(1->6)]-beta-D-Man-(1->4)-beta-D-GlcNAc-(1->4)-alpha-D-GlcNAc(PP-Dol)(2-) + dolichyl beta-D-mannosyl phosphate(1-) => alpha-D-Man-(1->2)-alpha-D-Man-(1->2)-alpha-D-Man-(1->3)-[alpha-D-Man-(1->2)-alpha-D-Man-(1->3)-[alpha-D-Man-(1->2)-alpha-D-Man-(1->6)]-alpha-D-Man-(1->6)]-beta-D-Man-(1->4)-beta-D-GlcNAc-(1->4)-alpha-D-GlcNAc(PP-Dol)(2-) [FB:FBrf0255270, GO_REF:0000024]
   occurs in: endoplasmic reticulum membrane [GO_REF:0000111]
   part of: dolichol-linked oligosaccharide biosynthetic process [GO_REF:0000024]
13. dolichyl pyrophosphate Man9GlcNAc2 alpha-1,3-glucosyltransferase activity, enabled by gny [sequence similarity: GO_REF:0000024]
   alpha-D-Man-(1->2)-alpha-D-Man-(1->2)-alpha-D-Man-(1->3)-[alpha-D-Man-(1->2)-alpha-D-Man-(1->3)-[alpha-D-Man-(1->2)-alpha-D-Man-(1->6)]-alpha-D-Man-(1->6)]-beta-D-Man-(1->4)-beta-D-GlcNAc-(1->4)-alpha-D-GlcNAc(PP-Dol)(2-) + dolichyl beta-D-glucosyl phosphate(1-) => alpha-D-Glc-(1->3)-alpha-D-Man-(1->2)-alpha-D-Man-(1->2)-alpha-D-Man-(1->3)-[alpha-D-Man-(1->2)-alpha-D-Man-(1->3)-[alpha-D-Man-(1->2)-alpha-D-Man-(1->6)]-alpha-D-Man-(1->6)]-beta-D-Man-(1->4)-beta-D-GlcNAc-(1->4)-alpha-D-GlcNAc(PP-Dol)(2-)
   occurs in: endoplasmic reticulum membrane [GO_REF:0000024]
   part of: dolichol-linked oligosaccharide biosynthetic process [GO_REF:0000024]
14. dolichyl pyrophosphate Glc1Man9GlcNAc2 alpha-1,3-glucosyltransferase activity, enabled by xit [sequence similarity: GO_REF:0000024]
   alpha-D-Glc-(1->3)-alpha-D-Man-(1->2)-alpha-D-Man-(1->2)-alpha-D-Man-(1->3)-[alpha-D-Man-(1->2)-alpha-D-Man-(1->3)-[alpha-D-Man-(1->2)-alpha-D-Man-(1->6)]-alpha-D-Man-(1->6)]-beta-D-Man-(1->4)-beta-D-GlcNAc-(1->4)-alpha-D-GlcNAc(PP-Dol)(2-) + dolichyl beta-D-glucosyl phosphate(1-) => alpha-D-Glc-(1->3)-alpha-D-Glc-(1->3)-alpha-D-Man-(1->2)-alpha-D-Man-(1->2)-alpha-D-Man-(1->3)-[alpha-D-Man-(1->2)-alpha-D-Man-(1->3)-[alpha-D-Man-(1->2)-alpha-D-Man-(1->6)]-alpha-D-Man-(1->6)]-beta-D-Man-(1->4)-beta-D-GlcNAc-(1->4)-alpha-D-GlcNAc(PP-Dol)(2-) [GO_REF:0000024]
   occurs in: endoplasmic reticulum membrane [PMID 24681004]
   part of: dolichol-linked oligosaccharide biosynthetic process [GO_REF:0000024]
15. dolichyl pyrophosphate Glc2Man9GlcNAc2 alpha-1,2-glucosyltransferase activity, enabled by Alg10 [sequence similarity: GO_REF:0000024]
   alpha-D-Glc-(1->3)-alpha-D-Glc-(1->3)-alpha-D-Man-(1->2)-alpha-D-Man-(1->2)-alpha-D-Man-(1->3)-[alpha-D-Man-(1->2)-alpha-D-Man-(1->3)-[alpha-D-Man-(1->2)-alpha-D-Man-(1->6)]-alpha-D-Man-(1->6)]-beta-D-Man-(1->4)-beta-D-GlcNAc-(1->4)-alpha-D-GlcNAc(PP-Dol)(2-) + dolichyl beta-D-glucosyl phosphate(1-) => alpha-D-Glc-(1->2)-alpha-D-Glc-(1->3)-alpha-D-Glc-(1->3)-alpha-D-Man-(1->2)-alpha-D-Man-(1->2)-alpha-D-Man-(1->3)-[alpha-D-Man-(1->2)-alpha-D-Man-(1->3)-[alpha-D-Man-(1->2)-alpha-D-Man-(1->6)]-alpha-D-Man-(1->6)]-beta-D-Man-(1->4)-beta-D-GlcNAc-(1->4)-alpha-D-GlcNAc(PP-Dol)(2-) [FB:FBrf0255270, GO_REF:0000024]
   occurs in: endoplasmic reticulum membrane [GO_REF:0000024]
   part of: dolichol-linked oligosaccharide biosynthetic process [GO_REF:0000024]
16. dolichyl-diphosphooligosaccharide-protein glycotransferase activity, enabled by Stt3A (part of oligosaccharyltransferase complex A) [sequence similarity: GO_REF:0000024]
   alpha-D-Glc-(1->2)-alpha-D-Glc-(1->3)-alpha-D-Glc-(1->3)-alpha-D-Man-(1->2)-alpha-D-Man-(1->2)-alpha-D-Man-(1->3)-[alpha-D-Man-(1->2)-alpha-D-Man-(1->3)-[alpha-D-Man-(1->2)-alpha-D-Man-(1->6)]-alpha-D-Man-(1->6)]-beta-D-Man-(1->4)-beta-D-GlcNAc-(1->4)-alpha-D-GlcNAc(PP-Dol)(2-) => Glycoprotein with the oligosaccharide chain attached by N-glycosyllinkage to protein L-asparagine [GO_REF:0000024]
   occurs in: endoplasmic reticulum membrane [PMID 25940448]
   part of: protein co-translational transfer of dolichol-linked oligosaccharide [GO_REF:0000024]
   provides input for step 17 (Stt3B dolichyl-diphosphooligosaccharide-protein glycotransferase activity) [sequence similarity: GO_REF:0000024]
17. dolichyl-diphosphooligosaccharide-protein glycotransferase activity, enabled by Stt3B (part of oligosaccharyltransferase complex B) [sequence similarity: GO_REF:0000024]
   occurs in: endoplasmic reticulum membrane [PMID 25940448]
   output: Glycoprotein with the oligosaccharide chain attached by N-glycosyllinkage to protein L-asparagine [GO_REF:0000024]
   part of: protein post-translational transfer of dolichol-linked oligosaccharide [GO_REF:0000024]
18. glycolipid floppase activity, enabled by CG3149 [sequence similarity: GO_REF:0000024]
   alpha-D-Man-(1->2)-alpha-D-Man-(1->2)-alpha-D-Man-(1->3)-[alpha-D-Man-(1->6)]-beta-D-Man-(1->4)-beta-D-GlcNAc-(1->4)-alpha-D-GlcNAc(PP-Dol)(2-) => alpha-D-Man-(1->2)-alpha-D-Man-(1->2)-alpha-D-Man-(1->3)-[alpha-D-Man-(1->6)]-beta-D-Man-(1->4)-beta-D-GlcNAc-(1->4)-alpha-D-GlcNAc(PP-Dol)(2-)
   occurs in: endoplasmic reticulum membrane [GO_REF:0000024]
   part of: dolichol-linked oligosaccharide biosynthetic process [GO_REF:0000024]

Gene products: Alg1, Alg10, Alg11, Alg12, Alg13, Alg14, Alg2, Alg3, Alg7, Alg9, CG3149, Stt3A, Stt3B, gny, wol, xit